RHEA:35323: 4-hydroxy-tetrahydrodipicolinate reductase (part 2 of 3)

- Dinoroseobacter shibae (strain DSM 16493 / NCIMB 14021 / DFL 12): dapB, 4-hydroxy-tetrahydrodipicolinate reductase (A8LL24; by sequence model)
- Ectopseudomonas mendocina (strain ymp) (Pseudomonas mendocina): dapB, 4-hydroxy-tetrahydrodipicolinate reductase (A4XYF4; by sequence model)
- Edwardsiella ictaluri (strain 93-146): dapB, 4-hydroxy-tetrahydrodipicolinate reductase (C5B7N2; by sequence model)
- Ehrlichia canis (strain Jake): dapB, 4-hydroxy-tetrahydrodipicolinate reductase (Q3YRP2; by sequence model)
- Ehrlichia chaffeensis (strain ATCC CRL-10679 / Arkansas): dapB, 4-hydroxy-tetrahydrodipicolinate reductase (Q2GH22; by sequence model)
- Ehrlichia ruminantium (strain Gardel): dapB, 4-hydroxy-tetrahydrodipicolinate reductase (Q5FFT0; by sequence model)
- Ehrlichia ruminantium (strain Welgevonden): dapB, 4-hydroxy-tetrahydrodipicolinate reductase (Q5HAV4; by sequence model)
- Enterobacter sp. (strain 638): dapB, 4-hydroxy-tetrahydrodipicolinate reductase (A4W6E7; by sequence model)
- Enterococcus faecalis (strain ATCC 700802 / V583): dapB, 4-hydroxy-tetrahydrodipicolinate reductase (Q834S6; by sequence model)
- Erwinia tasmaniensis (strain DSM 17950 / CFBP 7177 / CIP 109463 / NCPPB 4357 / Et1/99): dapB, 4-hydroxy-tetrahydrodipicolinate reductase (B2VH06; by sequence model)
- Escherichia coli (strain 55989 / EAEC): dapB, 4-hydroxy-tetrahydrodipicolinate reductase (B7L4F3; by sequence model)
- Escherichia coli (strain ATCC 8739 / DSM 1576 / NBRC 3972 / NCIMB 8545 / WDCM 00012 / Crooks): dapB, 4-hydroxy-tetrahydrodipicolinate reductase (B1IRE5; by sequence model)
- Escherichia coli (strain K12 / DH10B): dapB, 4-hydroxy-tetrahydrodipicolinate reductase (B1XBF6; by sequence model)
- Escherichia coli (strain K12 / MC4100 / BW2952): dapB, 4-hydroxy-tetrahydrodipicolinate reductase (C4ZPV7; by sequence model)
- Escherichia coli (strain SE11): dapB, 4-hydroxy-tetrahydrodipicolinate reductase (B6HYX9; by sequence model)
- Escherichia coli (strain SMS-3-5 / SECEC): dapB, 4-hydroxy-tetrahydrodipicolinate reductase (B1LFW1; by sequence model)
- Escherichia coli (strain UTI89 / UPEC): dapB, 4-hydroxy-tetrahydrodipicolinate reductase (Q1RGH0; by sequence model)
- Escherichia coli O127:H6 (strain E2348/69 / EPEC): dapB, 4-hydroxy-tetrahydrodipicolinate reductase (B7UI76; by sequence model)
- Escherichia coli O139:H28 (strain E24377A / ETEC): dapB, 4-hydroxy-tetrahydrodipicolinate reductase (A7ZHC0; by sequence model)
- Escherichia coli O157:H7: dapB, 4-hydroxy-tetrahydrodipicolinate reductase (P58209; by sequence model)
- Escherichia coli O157:H7 (strain EC4115 / EHEC): dapB, 4-hydroxy-tetrahydrodipicolinate reductase (B5YYC3; by sequence model)
- Escherichia coli O17:K52:H18 (strain UMN026 / ExPEC): dapB, 4-hydroxy-tetrahydrodipicolinate reductase (B7N7Q5; by sequence model)
- Escherichia coli O1:K1 / APEC: dapB, 4-hydroxy-tetrahydrodipicolinate reductase (A1A780; by sequence model)
- Escherichia coli O45:K1 (strain S88 / ExPEC): dapB, 4-hydroxy-tetrahydrodipicolinate reductase (B7MAF2; by sequence model)
- Escherichia coli O6:H1 (strain CFT073 / ATCC 700928 / UPEC): dapB, 4-hydroxy-tetrahydrodipicolinate reductase (Q8FLB4; by sequence model)
- Escherichia coli O6:K15:H31 (strain 536 / UPEC): dapB, 4-hydroxy-tetrahydrodipicolinate reductase (Q0TLW0; by sequence model)
- Escherichia coli O7:K1 (strain IAI39 / ExPEC): dapB, 4-hydroxy-tetrahydrodipicolinate reductase (B7NHD5; by sequence model)
- Escherichia coli O8 (strain IAI1): dapB, 4-hydroxy-tetrahydrodipicolinate reductase (B7M0C7; by sequence model)
- Escherichia coli O81 (strain ED1a): dapB, 4-hydroxy-tetrahydrodipicolinate reductase (B7MNN7; by sequence model)
- Escherichia coli O9:H4 (strain HS): dapB, 4-hydroxy-tetrahydrodipicolinate reductase (A7ZVX9; by sequence model)
- Escherichia fergusonii (strain ATCC 35469 / DSM 13698 / CCUG 18766 / IAM 14443 / JCM 21226 / LMG 7866 / NBRC 102419 / NCTC 12128 / CDC 0568-73): dapB, 4-hydroxy-tetrahydrodipicolinate reductase (B7LWM1; by sequence model)
- Exiguobacterium artemiae (strain DSM 17290 / CCUG 55495 / CIP 109462 / JCM 13490 / 255-15) (Exiguobacterium sibiricum): dapB, 4-hydroxy-tetrahydrodipicolinate reductase (B1YJ40; by sequence model)
- Exiguobacterium sp. (strain ATCC BAA-1283 / AT1b): dapB, 4-hydroxy-tetrahydrodipicolinate reductase (C4L2D3; by sequence model)
- Geobacillus kaustophilus (strain HTA426): dapB, 4-hydroxy-tetrahydrodipicolinate reductase (Q5KXW6; by sequence model)
- Geobacillus thermodenitrificans (strain NG80-2): dapB, 4-hydroxy-tetrahydrodipicolinate reductase (A4IQ67; by sequence model)
- Geobacter metallireducens (strain ATCC 53774 / DSM 7210 / GS-15): dapB, 4-hydroxy-tetrahydrodipicolinate reductase (Q39Z66; by sequence model)
- Geobacter sp. (strain M21): dapB, 4-hydroxy-tetrahydrodipicolinate reductase (C6E9Q8; by sequence model)
- Geobacter sulfurreducens (strain ATCC 51573 / DSM 12127 / PCA): dapB, 4-hydroxy-tetrahydrodipicolinate reductase (Q74GT5; by sequence model)
- Geotalea daltonii (strain DSM 22248 / JCM 15807 / FRC-32) (Geobacter daltonii): dapB, 4-hydroxy-tetrahydrodipicolinate reductase (B9M381; by sequence model)
- Geotalea uraniireducens (strain Rf4) (Geobacter uraniireducens): dapB, 4-hydroxy-tetrahydrodipicolinate reductase (A5GD90; by sequence model)
- Gillisella ampelina (strain ATCC BAA-846 / DSM 112012 / S4) (Agrobacterium vitis): dapB, 4-hydroxy-tetrahydrodipicolinate reductase (B9JYQ3; by sequence model)
- Glaesserella parasuis serovar 5 (strain SH0165) (Haemophilus parasuis): dapB, 4-hydroxy-tetrahydrodipicolinate reductase (B8F8Q1; by sequence model)
- Gloeobacter violaceus (strain ATCC 29082 / PCC 7421): dapB, 4-hydroxy-tetrahydrodipicolinate reductase (Q7NLC0; by sequence model)
- Gloeothece citriformis (strain PCC 7424) (Cyanothece sp. (strain PCC 7424)): dapB, 4-hydroxy-tetrahydrodipicolinate reductase (B7KBV6; by sequence model)
- Gluconacetobacter diazotrophicus (strain ATCC 49037 / DSM 5601 / CCUG 37298 / CIP 103539 / LMG 7603 / PAl5): dapB, 4-hydroxy-tetrahydrodipicolinate reductase (A9HE99; by sequence model)
- Gluconobacter oxydans (strain 621H) (Gluconobacter suboxydans): dapB, 4-hydroxy-tetrahydrodipicolinate reductase (Q5FSK8; by sequence model)
- Granulibacter bethesdensis (strain ATCC BAA-1260 / CGDNIH1): dapB, 4-hydroxy-tetrahydrodipicolinate reductase (Q0BPE6; by sequence model)
- Haemophilus ducreyi (strain 35000HP / ATCC 700724): dapB, 4-hydroxy-tetrahydrodipicolinate reductase (Q7VLM6; by sequence model)
- Haemophilus influenzae (strain 86-028NP): dapB, 4-hydroxy-tetrahydrodipicolinate reductase (Q4QKM7; by sequence model)
- Haemophilus influenzae (strain ATCC 51907 / DSM 11121 / KW20 / Rd): dapB, 4-hydroxy-tetrahydrodipicolinate reductase (P45153; by sequence model)
- Haemophilus influenzae (strain PittEE): dapB, 4-hydroxy-tetrahydrodipicolinate reductase (A5UCB3; by sequence model)
- Haemophilus influenzae (strain PittGG): dapB, 4-hydroxy-tetrahydrodipicolinate reductase (A5UF10; by sequence model)
- Hahella chejuensis (strain KCTC 2396): dapB, 4-hydroxy-tetrahydrodipicolinate reductase (Q2SMM6; by sequence model)
- Halalkalibacterium halodurans (strain ATCC BAA-125 / DSM 18197 / FERM 7344 / JCM 9153 / C-125) (Bacillus halodurans): dapB, 4-hydroxy-tetrahydrodipicolinate reductase (Q9KC93; by sequence model)
- Haloarcula marismortui (strain ATCC 43049 / DSM 3752 / JCM 8966 / VKM B-1809) (Halobacterium marismortui): dapB, 4-hydroxy-tetrahydrodipicolinate reductase (Q5V5D5; by sequence model)
- Halorhodospira halophila (strain DSM 244 / SL1) (Ectothiorhodospira halophila (strain DSM 244 / SL1)): dapB, 4-hydroxy-tetrahydrodipicolinate reductase (A1WX29; by sequence model)
- Helicobacter acinonychis (strain Sheeba): dapB, 4-hydroxy-tetrahydrodipicolinate reductase (Q17XF1; by sequence model)
- Helicobacter hepaticus (strain ATCC 51449 / 3B1): dapB, 4-hydroxy-tetrahydrodipicolinate reductase (Q7VIW7; by sequence model)
- Helicobacter pylori (strain ATCC 700392 / 26695) (Campylobacter pylori): dapB, 4-hydroxy-tetrahydrodipicolinate reductase (P94844; by sequence model)
- Helicobacter pylori (strain DSM 105292 / G27): dapB, 4-hydroxy-tetrahydrodipicolinate reductase (B5Z6N2; by sequence model)
- Helicobacter pylori (strain HPAG1): dapB, 4-hydroxy-tetrahydrodipicolinate reductase (Q1CU21; by sequence model)
- Helicobacter pylori (strain J99 / ATCC 700824) (Campylobacter pylori J99): dapB, 4-hydroxy-tetrahydrodipicolinate reductase (Q9ZLW6; by sequence model)
- Helicobacter pylori (strain P12): dapB, 4-hydroxy-tetrahydrodipicolinate reductase (B6JL92; by sequence model)
- Helicobacter pylori (strain Shi470): dapB, 4-hydroxy-tetrahydrodipicolinate reductase (B2UTX8; by sequence model)
- Herminiimonas arsenicoxydans: dapB, 4-hydroxy-tetrahydrodipicolinate reductase (A4G8E2; by sequence model)
- Histophilus somni (strain 129Pt) (Haemophilus somnus): dapB, 4-hydroxy-tetrahydrodipicolinate reductase (Q0I3N1; by sequence model)
- Histophilus somni (strain 2336) (Haemophilus somnus): dapB, 4-hydroxy-tetrahydrodipicolinate reductase (B0UU27; by sequence model)
- Idiomarina loihiensis (strain ATCC BAA-735 / DSM 15497 / L2-TR): dapB, 4-hydroxy-tetrahydrodipicolinate reductase (Q5QXL5; by sequence model)
- Janthinobacterium sp. (strain Marseille) (Minibacterium massiliensis): dapB, 4-hydroxy-tetrahydrodipicolinate reductase (A6T235; by sequence model)
- Klebsiella pneumoniae: dapB, 4-hydroxy-tetrahydrodipicolinate reductase (P45415)
- Klebsiella pneumoniae subsp. pneumoniae (strain ATCC 700721 / MGH 78578): dapB, 4-hydroxy-tetrahydrodipicolinate reductase (A6T4H8; by sequence model)
- Klebsiella variicola (strain 342) (Klebsiella pneumoniae): dapB, 4-hydroxy-tetrahydrodipicolinate reductase (B5Y210; by sequence model)
- Lactiplantibacillus plantarum (strain ATCC BAA-793 / NCIMB 8826 / WCFS1) (Lactobacillus plantarum): dapB, 4-hydroxy-tetrahydrodipicolinate reductase (Q88W01; by sequence model)
- Lactobacillus acidophilus (strain ATCC 700396 / NCK56 / N2 / NCFM): dapB, 4-hydroxy-tetrahydrodipicolinate reductase (Q5FKQ8; by sequence model)
- Lactobacillus helveticus (strain DPC 4571): dapB, 4-hydroxy-tetrahydrodipicolinate reductase (A8YUT4; by sequence model)
- Lactococcus lactis subsp. cremoris (strain MG1363): dapB, 4-hydroxy-tetrahydrodipicolinate reductase (A2RJS9; by sequence model)
- Lactococcus lactis subsp. cremoris (strain SK11): dapB, 4-hydroxy-tetrahydrodipicolinate reductase (Q02Y20; by sequence model)
- Lactococcus lactis subsp. lactis (strain IL1403) (Streptococcus lactis): dapB, 4-hydroxy-tetrahydrodipicolinate reductase (Q9CFC0; by sequence model)
- Laribacter hongkongensis (strain HLHK9): dapB, 4-hydroxy-tetrahydrodipicolinate reductase (C1D7H9; by sequence model)
- Lawsonia intracellularis (strain PHE/MN1-00): dapB, 4-hydroxy-tetrahydrodipicolinate reductase (Q1MRS7; by sequence model)
- Legionella pneumophila (strain Corby): dapB, 4-hydroxy-tetrahydrodipicolinate reductase (A5I9V1; by sequence model)
- Legionella pneumophila (strain Lens): dapB, 4-hydroxy-tetrahydrodipicolinate reductase (Q5X090; by sequence model)
- Legionella pneumophila (strain Paris): dapB, 4-hydroxy-tetrahydrodipicolinate reductase (Q5X8U7; by sequence model)
- Legionella pneumophila subsp. pneumophila (strain Philadelphia 1 / ATCC 33152 / DSM 7513): dapB, 4-hydroxy-tetrahydrodipicolinate reductase (Q5ZZ80; by sequence model)
- Leptospira borgpetersenii serovar Hardjo-bovis (strain JB197): dapB, 4-hydroxy-tetrahydrodipicolinate reductase (Q04U79; by sequence model)
- Leptospira borgpetersenii serovar Hardjo-bovis (strain L550): dapB, 4-hydroxy-tetrahydrodipicolinate reductase (Q053P2; by sequence model)
- Leptospira interrogans serogroup Icterohaemorrhagiae serovar Lai (strain 56601): dapB, 4-hydroxy-tetrahydrodipicolinate reductase (Q8F133; by sequence model)
- Leptospira interrogans serogroup Icterohaemorrhagiae serovar copenhageni (strain Fiocruz L1-130): dapB, 4-hydroxy-tetrahydrodipicolinate reductase (Q72U21; by sequence model)
- Ligilactobacillus salivarius (strain UCC118) (Lactobacillus salivarius): dapB, 4-hydroxy-tetrahydrodipicolinate reductase (Q1WU20; by sequence model)
- Limosilactobacillus fermentum (strain NBRC 3956 / LMG 18251) (Lactobacillus fermentum): dapB, 4-hydroxy-tetrahydrodipicolinate reductase (B2GC12; by sequence model)
- Listeria innocua serovar 6a (strain ATCC BAA-680 / CLIP 11262): dapB, 4-hydroxy-tetrahydrodipicolinate reductase (Q92AA1; by sequence model)
- Listeria monocytogenes serotype 4a (strain HCC23): dapB, 4-hydroxy-tetrahydrodipicolinate reductase (B8DC19; by sequence model)
- Listeria monocytogenes serotype 4b (strain CLIP80459): dapB, 4-hydroxy-tetrahydrodipicolinate reductase (C1KWK7; by sequence model)
- Listeria monocytogenes serotype 4b (strain F2365): dapB, 4-hydroxy-tetrahydrodipicolinate reductase (Q71YA8; by sequence model)
- Listeria monocytogenes serovar 1/2a (strain ATCC BAA-679 / EGD-e): dapB, 4-hydroxy-tetrahydrodipicolinate reductase (Q8Y5Z6; by sequence model)
- Listeria welshimeri serovar 6b (strain ATCC 35897 / DSM 20650 / CCUG 15529 / CIP 8149 / NCTC 11857 / SLCC 5334 / V8): dapB, 4-hydroxy-tetrahydrodipicolinate reductase (A0AK12; by sequence model)
- Lysinibacillus sphaericus (strain C3-41): dapB, 4-hydroxy-tetrahydrodipicolinate reductase (B1HTF0; by sequence model)
- Magnetococcus marinus (strain ATCC BAA-1437 / JCM 17883 / MC-1): dapB, 4-hydroxy-tetrahydrodipicolinate reductase (A0L4Z4; by sequence model)
- Mannheimia succiniciproducens (strain KCTC 0769BP / MBEL55E): dapB, 4-hydroxy-tetrahydrodipicolinate reductase (Q65TY2; by sequence model)
- Maridesulfovibrio salexigens (strain ATCC 14822 / DSM 2638 / NCIMB 8403 / VKM B-1763) (Desulfovibrio salexigens): dapB, 4-hydroxy-tetrahydrodipicolinate reductase (C6BTW9; by sequence model)
- Mastigocladus laminosus (Fischerella sp.): dapB, 4-hydroxy-tetrahydrodipicolinate reductase (Q9S3W8; by sequence model)
- Mesorhizobium japonicum (strain LMG 29417 / CECT 9101 / MAFF 303099) (Mesorhizobium loti (strain MAFF 303099)): dapB1, 4-hydroxy-tetrahydrodipicolinate reductase 1 (P58210; by sequence model); dapB2, 4-hydroxy-tetrahydrodipicolinate reductase 2 (P58211; by sequence model)
- Methanobrevibacter smithii (strain ATCC 35061 / DSM 861 / OCM 144 / PS): dapB, 4-hydroxy-tetrahydrodipicolinate reductase (A5ULF7; by sequence model)
- Methanocaldococcus jannaschii (strain ATCC 43067 / DSM 2661 / JAL-1 / JCM 10045 / NBRC 100440) (Methanococcus jannaschii): dapB, 4-hydroxy-tetrahydrodipicolinate reductase (Q57865; by sequence model)
- Methanococcoides burtonii (strain DSM 6242 / NBRC 107633 / OCM 468 / ACE-M): dapB, 4-hydroxy-tetrahydrodipicolinate reductase (Q12ZG1; by sequence model)
- Methanococcus aeolicus (strain ATCC BAA-1280 / DSM 17508 / OCM 812 / Nankai-3): dapB, 4-hydroxy-tetrahydrodipicolinate reductase (A6UUT2; by sequence model)
- Methanococcus maripaludis (strain C5 / ATCC BAA-1333): dapB, 4-hydroxy-tetrahydrodipicolinate reductase (A4FXV6; by sequence model)
- Methanococcus maripaludis (strain C6 / ATCC BAA-1332): dapB, 4-hydroxy-tetrahydrodipicolinate reductase (A9AB21; by sequence model)
- Methanococcus maripaludis (strain C7 / ATCC BAA-1331): dapB, 4-hydroxy-tetrahydrodipicolinate reductase (A6VFL4; by sequence model)
- Methanococcus maripaludis (strain DSM 14266 / JCM 13030 / NBRC 101832 / S2 / LL): dapB, 4-hydroxy-tetrahydrodipicolinate reductase (Q6LYR5; by sequence model)
- Methanococcus vannielii (strain ATCC 35089 / DSM 1224 / JCM 13029 / OCM 148 / SB): dapB, 4-hydroxy-tetrahydrodipicolinate reductase (A6UNQ4; by sequence model)
- Methanocorpusculum labreanum (strain ATCC 43576 / DSM 4855 / Z): dapB, 4-hydroxy-tetrahydrodipicolinate reductase (A2SQU7; by sequence model)
- Methanoculleus marisnigri (strain ATCC 35101 / DSM 1498 / JR1): dapB, 4-hydroxy-tetrahydrodipicolinate reductase (A3CVI6; by sequence model)
- Methanopyrus kandleri (strain AV19 / DSM 6324 / JCM 9639 / NBRC 100938): dapB, 4-hydroxy-tetrahydrodipicolinate reductase (Q8TVG7; by sequence model)
- Methanoregula boonei (strain DSM 21154 / JCM 14090 / 6A8): dapB, 4-hydroxy-tetrahydrodipicolinate reductase (A7I854; by sequence model)
- Methanosarcina acetivorans (strain ATCC 35395 / DSM 2834 / JCM 12185 / C2A): dapB, 4-hydroxy-tetrahydrodipicolinate reductase (Q8THP0; by sequence model)
- Methanosarcina barkeri (strain Fusaro / DSM 804): dapB, 4-hydroxy-tetrahydrodipicolinate reductase (Q46DC3; by sequence model)
- Methanosarcina mazei (strain ATCC BAA-159 / DSM 3647 / Goe1 / Go1 / JCM 11833 / OCM 88) (Methanosarcina frisia): dapB, 4-hydroxy-tetrahydrodipicolinate reductase (Q8PXL6; by sequence model)
- Methanosphaera stadtmanae (strain ATCC 43021 / DSM 3091 / JCM 11832 / MCB-3): dapB, 4-hydroxy-tetrahydrodipicolinate reductase (Q2NHW0; by sequence model)
- Methanospirillum hungatei JF-1 (strain ATCC 27890 / DSM 864 / NBRC 100397 / JF-1): dapB, 4-hydroxy-tetrahydrodipicolinate reductase (Q2FNQ9; by sequence model)
- Methanothermobacter thermautotrophicus (strain ATCC 29096 / DSM 1053 / JCM 10044 / NBRC 100330 / Delta H) (Methanobacterium thermoautotrophicum): dapB, 4-hydroxy-tetrahydrodipicolinate reductase (O26891; by sequence model)
- Methylocella silvestris (strain DSM 15510 / CIP 108128 / LMG 27833 / NCIMB 13906 / BL2): dapB, 4-hydroxy-tetrahydrodipicolinate reductase (B8EIQ3; by sequence model)
- Methylococcus capsulatus (strain ATCC 33009 / NCIMB 11132 / Bath): dapB, 4-hydroxy-tetrahydrodipicolinate reductase (Q607A7; by sequence model)
- Moorella thermoacetica (strain ATCC 39073 / JCM 9320): dapB, 4-hydroxy-tetrahydrodipicolinate reductase (Q2RJL2; by sequence model)
- Mycobacterium bovis (strain ATCC BAA-935 / AF2122/97): dapB, 4-hydroxy-tetrahydrodipicolinate reductase (Q7TXX0; by sequence model)
- Mycobacterium bovis (strain BCG / Pasteur 1173P2): dapB, 4-hydroxy-tetrahydrodipicolinate reductase (A1KMB5; by sequence model)
- Mycobacterium bovis (strain BCG / Tokyo 172 / ATCC 35737 / TMC 1019): dapB, 4-hydroxy-tetrahydrodipicolinate reductase (C1AFN6; by sequence model)
- Mycobacterium marinum (strain ATCC BAA-535 / M): dapB, 4-hydroxy-tetrahydrodipicolinate reductase (B2HKW6; by sequence model)
- Mycobacterium sp. (strain JLS): dapB, 4-hydroxy-tetrahydrodipicolinate reductase (A3PYA0; by sequence model)
- Mycobacterium sp. (strain KMS): dapB, 4-hydroxy-tetrahydrodipicolinate reductase (A1UEU3; by sequence model)
- Mycobacterium sp. (strain MCS): dapB, 4-hydroxy-tetrahydrodipicolinate reductase (Q1BA69; by sequence model)
- Mycobacterium tuberculosis (strain ATCC 25177 / H37Ra): dapB, 4-hydroxy-tetrahydrodipicolinate reductase (A5U6C6; by sequence model)
- Mycobacterium tuberculosis (strain ATCC 25618 / H37Rv): dapB, 4-hydroxy-tetrahydrodipicolinate reductase (P9WP23; by sequence model)
- Mycobacterium tuberculosis (strain CDC 1551 / Oshkosh): dapB, 4-hydroxy-tetrahydrodipicolinate reductase (P9WP22; by sequence model)
- Mycobacterium ulcerans (strain Agy99): dapB, 4-hydroxy-tetrahydrodipicolinate reductase (A0PQF8; by sequence model)
- Mycolicibacterium gilvum (strain PYR-GCK) (Mycobacterium gilvum (strain PYR-GCK)): dapB, 4-hydroxy-tetrahydrodipicolinate reductase (A4TCI6; by sequence model)
- Mycolicibacterium paratuberculosis (strain ATCC BAA-968 / K-10) (Mycobacterium paratuberculosis): dapB, 4-hydroxy-tetrahydrodipicolinate reductase (Q73VY3; by sequence model)
- Mycolicibacterium smegmatis (strain ATCC 700084 / mc(2)155) (Mycobacterium smegmatis): dapB, 4-hydroxy-tetrahydrodipicolinate reductase (A0QVR3; by sequence model)
- Mycolicibacterium vanbaalenii (strain DSM 7251 / JCM 13017 / BCRC 16820 / KCTC 9966 / NRRL B-24157 / PYR-1) (Mycobacterium vanbaalenii): dapB, 4-hydroxy-tetrahydrodipicolinate reductase (A1T7N8; by sequence model)
- Myxococcus xanthus (strain DK1622): dapB, 4-hydroxy-tetrahydrodipicolinate reductase (Q1CZV9; by sequence model)
- Natronomonas pharaonis (strain ATCC 35678 / DSM 2160 / CIP 103997 / JCM 8858 / NBRC 14720 / NCIMB 2260 / Gabara) (Halobacterium pharaonis): dapB, 4-hydroxy-tetrahydrodipicolinate reductase (Q3ISP9; by sequence model)
- Neisseria gonorrhoeae (strain ATCC 700825 / FA 1090): dapB, 4-hydroxy-tetrahydrodipicolinate reductase (Q5F5Y7; by sequence model)
- Neisseria gonorrhoeae (strain NCCP11945): dapB, 4-hydroxy-tetrahydrodipicolinate reductase (B4RR35; by sequence model)
- Neisseria meningitidis serogroup A / serotype 4A (strain DSM 15465 / Z2491): dapB, 4-hydroxy-tetrahydrodipicolinate reductase (Q9JX48; by sequence model)
- Neisseria meningitidis serogroup B (strain ATCC BAA-335 / MC58): dapB, 4-hydroxy-tetrahydrodipicolinate reductase (Q9K1F1; by sequence model)
- Neisseria meningitidis serogroup C (strain 053442): dapB, 4-hydroxy-tetrahydrodipicolinate reductase (A9M3H7; by sequence model)
- Neisseria meningitidis serogroup C / serotype 2a (strain ATCC 700532 / DSM 15464 / FAM18): dapB, 4-hydroxy-tetrahydrodipicolinate reductase (A1KRN3; by sequence model)
- Nitratidesulfovibrio vulgaris (strain ATCC 29579 / DSM 644 / CCUG 34227 / NCIMB 8303 / VKM B-1760 / Hildenborough) (Desulfovibrio vulgaris): dapB, 4-hydroxy-tetrahydrodipicolinate reductase (Q72BM6; by sequence model)
- Nitratidesulfovibrio vulgaris (strain DP4) (Desulfovibrio vulgaris): dapB, 4-hydroxy-tetrahydrodipicolinate reductase (A1VDM6; by sequence model)
- Nitratidesulfovibrio vulgaris (strain DSM 19637 / Miyazaki F) (Desulfovibrio vulgaris): dapB, 4-hydroxy-tetrahydrodipicolinate reductase (B8DJT5; by sequence model)
- Nitratiruptor sp. (strain SB155-2): dapB, 4-hydroxy-tetrahydrodipicolinate reductase (A6Q596; by sequence model)
- Nitrobacter winogradskyi (strain ATCC 25391 / DSM 10237 / CIP 104748 / NCIMB 11846 / Nb-255): dapB, 4-hydroxy-tetrahydrodipicolinate reductase (Q3SW72; by sequence model)
- Nitrosococcus oceani (strain ATCC 19707 / BCRC 17464 / JCM 30415 / NCIMB 11848 / C-107): dapB, 4-hydroxy-tetrahydrodipicolinate reductase (Q3J7E0; by sequence model)
- Nitrosomonas europaea (strain ATCC 19718 / CIP 103999 / KCTC 2705 / NBRC 14298): dapB, 4-hydroxy-tetrahydrodipicolinate reductase (Q82WP9; by sequence model)
- Nitrosomonas eutropha (strain DSM 101675 / C91 / Nm57): dapB, 4-hydroxy-tetrahydrodipicolinate reductase (Q0AER1; by sequence model)
- Nitrosospira multiformis (strain ATCC 25196 / NCIMB 11849 / C 71): dapB, 4-hydroxy-tetrahydrodipicolinate reductase (Q2YBT6; by sequence model)
- Nocardia farcinica (strain IFM 10152): dapB, 4-hydroxy-tetrahydrodipicolinate reductase (Q5YSW2; by sequence model)
- Nostoc punctiforme (strain ATCC 29133 / PCC 73102): dapB, 4-hydroxy-tetrahydrodipicolinate reductase (B2J0A9; by sequence model)
- Nostoc sp. (strain PCC 7120 / SAG 25.82 / UTEX 2576): dapB, 4-hydroxy-tetrahydrodipicolinate reductase (Q8YU19; by sequence model)
- Oceanobacillus iheyensis (strain DSM 14371 / CIP 107618 / JCM 11309 / KCTC 3954 / HTE831): dapB, 4-hydroxy-tetrahydrodipicolinate reductase (Q8EQD3; by sequence model)
- Oleidesulfovibrio alaskensis (strain ATCC BAA-1058 / DSM 17464 / G20) (Desulfovibrio alaskensis): dapB, 4-hydroxy-tetrahydrodipicolinate reductase (Q30ZK7; by sequence model)
- Oryza sativa subsp. japonica (Rice): DAPB2, Probable 4-hydroxy-tetrahydrodipicolinate reductase 2, chloroplastic (Q10P67); DAPB1, Probable 4-hydroxy-tetrahydrodipicolinate reductase 1, chloroplastic (Q67W29)
- Paraburkholderia phymatum (strain DSM 17167 / CIP 108236 / LMG 21445 / STM815) (Burkholderia phymatum): dapB, 4-hydroxy-tetrahydrodipicolinate reductase (B2JGX9; by sequence model)
- Parasynechococcus marenigrum (strain WH8102): dapB, 4-hydroxy-tetrahydrodipicolinate reductase (Q7U807; by sequence model)
- Parvibaculum lavamentivorans (strain DS-1 / DSM 13023 / NCIMB 13966): dapB, 4-hydroxy-tetrahydrodipicolinate reductase (A7HZ36; by sequence model)
- Pasteurella multocida (strain Pm70): dapB, 4-hydroxy-tetrahydrodipicolinate reductase (P57867; by sequence model)
- Pectobacterium atrosepticum (strain SCRI 1043 / ATCC BAA-672) (Erwinia carotovora subsp. atroseptica): dapB, 4-hydroxy-tetrahydrodipicolinate reductase (Q6D0C7; by sequence model)
- Pectobacterium carotovorum subsp. carotovorum (strain PC1): dapB, 4-hydroxy-tetrahydrodipicolinate reductase (C6DF00; by sequence model)
- Pelagibacter ubique (strain HTCC1062): dapB, 4-hydroxy-tetrahydrodipicolinate reductase (Q4FNQ1; by sequence model)
- Pelobacter propionicus (strain DSM 2379 / NBRC 103807 / OttBd1): dapB, 4-hydroxy-tetrahydrodipicolinate reductase (A1ATI7; by sequence model)
- Pelodictyon phaeoclathratiforme (strain DSM 5477 / BU-1): dapB, 4-hydroxy-tetrahydrodipicolinate reductase (B4SEU9; by sequence model)
- Photobacterium profundum (strain SS9): dapB, 4-hydroxy-tetrahydrodipicolinate reductase (Q6LUK7; by sequence model)
- Photorhabdus laumondii subsp. laumondii (strain DSM 15139 / CIP 105565 / TT01) (Photorhabdus luminescens subsp. laumondii): dapB, 4-hydroxy-tetrahydrodipicolinate reductase (Q7N8W3; by sequence model)
- Picosynechococcus sp. (strain ATCC 27264 / PCC 7002 / PR-6) (Agmenellum quadruplicatum): dapB, 4-hydroxy-tetrahydrodipicolinate reductase (B1XIL4; by sequence model)
- Polynucleobacter necessarius subsp. necessarius (strain STIR1): dapB, 4-hydroxy-tetrahydrodipicolinate reductase (B1XT71; by sequence model)
- Prochlorococcus marinus (strain MIT 9313): dapB, 4-hydroxy-tetrahydrodipicolinate reductase (Q7V7D4; by sequence model)
- Prochlorococcus marinus (strain NATL2A): dapB, 4-hydroxy-tetrahydrodipicolinate reductase (Q46KV7; by sequence model)
- Prochlorococcus marinus (strain SARG / CCMP1375 / SS120): dapB, 4-hydroxy-tetrahydrodipicolinate reductase (Q7VC38; by sequence model)
- Prochlorococcus marinus subsp. pastoris (strain CCMP1986 / NIES-2087 / MED4): dapB, 4-hydroxy-tetrahydrodipicolinate reductase (Q7V1N1; by sequence model)
- Proteus mirabilis (strain HI4320): dapB, 4-hydroxy-tetrahydrodipicolinate reductase (B4F2T9; by sequence model)
- Pseudoalteromonas atlantica (strain T6c / ATCC BAA-1087): dapB, 4-hydroxy-tetrahydrodipicolinate reductase (Q15TQ4; by sequence model)
- Pseudoalteromonas translucida (strain TAC 125): dapB, 4-hydroxy-tetrahydrodipicolinate reductase (Q3IKQ7; by sequence model)
- Pseudomonas aeruginosa (strain ATCC 15692 / DSM 22644 / CIP 104116 / JCM 14847 / LMG 12228 / 1C / PRS 101 / PAO1): dapB, 4-hydroxy-tetrahydrodipicolinate reductase (P38103; by sequence model)
- Pseudomonas aeruginosa (strain LESB58): dapB, 4-hydroxy-tetrahydrodipicolinate reductase (B7V1H1; by sequence model)
